A compound

[Properties]
  Formula: C14H9NO
  Exact mass: 207.0684
  Mol weight: 207.23

[Reactions]
  2-Hydroxyiminostilbene <=> this compound (R08319)

[Pathways]
  Drug metabolism - cytochrome P450 (map00982)

The compound described above: 2H-Dibenz[b,f]azepin-2-one
KEGG compound C16605

[Cross-references]
  PubChem: 51090931
  NIKKAJI: J83.067D
